Mechanism of simvastatin in alleviating endothelial dysfunction under oxidative stress
Simvastatin Attenuates H2O2-Induced Endothelial Cell Dysfunction by Reducing Endoplasmic Reticulum Stress. Zhiqiang He, et al. Molecules. 2019 May;24(9):1782. PMC6539125, F7

The mechanism of simvastatin in alleviating endothelial dysfunction under oxidative stress. LRP6 is localized to the cell membrane, and it is phosphorylated after it accumulates in the lipid raft which contributes to activate intracellular signal transduction in the Wnt/β-catenin pathway and then induce ER stress and endothelial dysfunction. Simvastatin can block intracellular cholesterol synthesis, which depresses endoplasmic reticulum stress and endothelial dysfunction, but does not further affect the phosphorylation of LRP6 by affecting lipid rafts. Therefore, although, simvastatin does not affect transmembrane signal transduction in the Wnt/β-catenin pathway, but blocks intracellular signal transduction in the Wnt/β-catenin pathway by attenuating the ER stress.

Possible Homo sapiens genes, matched automatically to the figure's text: WNT9A, WNT9B, WNT10A, FZD3, FZD10, FZD2, CTNNB1, WNT8A, FZD7, FZD8, FZD9, WNT16, WNT4, WNT1, WNT2, WNT3, WNT5A, WNT8B, WNT10B, WNT11, WNT2B, FZD4, FZD6, WNT7A, WNT7B, WNT5B, WNT3A, FZD1, WNT6, FZD5
